Estrogens
Caenorhabditis elegans, Comparative Toxicogenomics Database, MeSH D004967

Estrogens binds to protein:
- nhr-121, nhr-14, nhr-69 (PMID 17963693)

Interactions in context:
- NHR-14 protein affects the susceptibility to Estrogens (PMID 17963693)
